Caption: Amino acid metabolism plays an important role in mediating functionality of the innate and adaptive immune systems. In macrophages, the amino acids glutamine and arginine are crucial for immune functions including cytokine and nitric oxide production. The fate of arginine in macrophages is a key distinction between inflammatory and tolerant cell phenotypes. Tryptophan metabolism by macrophages may suppress the activity of the adaptive immune system. In T cells, glutamine and arginine promote robust responses to T cell receptor (TCR) stimulation, including proliferation and cytokine production. Sufficient availability is necessary for proper mechanistic target of rapamycin (mTOR) pathway signalling. Tryptophan has an important role in promoting T cell proliferation, and lack of availability may mediate failure to respond to infections or tumours. TCA, tricarboxylic acid; Treg, regulatory T.
Paper: A guide to immunometabolism for immunologists. Luke A. J. O’Neill, et al. Nat Rev Immunol. ;16(9):553-565. PMC5001910, Figure 6
Pathway figure: A guide to immunometabolism for immunologists
